Source: MetaCyc pathway diagram

Processes:
1. H2O + a glucosinolate => D-glucopyranose + a thiohydroximate-O-sulfate
   catalysed by: AT5G26000; AT5G25980; myrosinase (needs or is activated by L-ascorbate) (inhibited by sulfate); myrosinase (needs or is activated by L-ascorbate)
2. H2O + an aliphatic glucosinolate => D-glucopyranose + a thiohydroximate-O-sulfate
   catalysed by: AT5G26000; AT5G25980
3. a thiohydroximate-O-sulfate => an isothiocyanate + H+ + sulfate
4. H2O + an alkenyl-glucosinolate => a thiohydroximate-O-sulfate with a terminal alkene + D-glucopyranose
   catalysed by: AT5G25980; AT5G26000
5. a thiohydroximate-O-sulfate with a terminal alkene => sulfate + H+ + an epithionitrile
   catalysed by: AT1G54040
6. a thiohydroximate-O-sulfate => a nitrile + H+ + S0 + sulfate
   catalysed by: At3g16410; At3g16400; At3g16390; At5g48180; AT1G54040; At2g33070

Pathway name: glucosinolate activation

Identifier: PWY-5267
